Caption: Glucose and glutamine metabolism in redox prevention. Production of NADPH is mainly obtained from glucose metabolism (the pentose phosphate pathway) and glutamine metabolism (pathway from malate to pyruvate) through part of the TCA cycle. Glutathione is a tripeptide comprising glutamate, cysteine, and glycine. OAA, oxaloacetate; Asp, aspartate; α-KG, α-ketoglutarate.
Paper: Cancer metabolism: New insights into classic characteristics. Yasumasa Kato, et al. Jpn Dent Sci Rev. 2018 Feb;54(1):8-21. PMC5884251, F6
Pathway figure: Glucose and glutamine metabolism in redox prevention
